# MalR regulon

Organism: Lactococcus lactis subsp. cremoris SK11
Source: RegPrecise 3
Regulator type: Transcription factor
Regulation mode: repressor
Size: 4 genes in 2 operons
Method: comparative genomics reconstruction; positions are relative to the first gene's start codon

Regulated operons:
- nepU. Site: ATTCGCAAACGGTTGCGTCA at -191 (score 5.7). Genes: nepU (LACR_1852): Neopullulanase (EC 3.2.1.135).
- malE-malF-malG. Site: AAAAGCAAACGGTTGCGTAA at -68 (score 6.1). Genes: malE (LACR_1853): Maltose/maltodextrin ABC transporter, substrate-binding protein; malF (LACR_1854): Maltose/maltodextrin ABC transporter, permease protein 1; malG (LACR_1855): Maltose/maltodextrin ABC transporter, permease protein 2.

Biological process: Maltose utilization; Maltodextrin utilization
Effector: Maltose
Regulator family: LacI
Regulator locus tag: LACR_1846
Regulog: MalR - Streptococcaceae
